Donor (cpd11850) in ModelSEED biochemistry

Consumed in:
- H2O2 + Donor <=> 2 H2O + Oxidized donor (rxn06406, EC 1.11.1.16, 1.11.1.21)
- S + Donor <=> H2S + Oxidized donor (rxn06407, EC 1.97.1.3)
- 2 H2O + 6 H+ + Bilirubin-bisglucuronoside + Donor <=> 2 Glucuronate + D-Urobilinogen + Oxidized donor (rxn11641, EC 1.-.-.-, 3.2.1.31)